T-box(Trp) regulon
Chloroflexus aggregans DSM 9485, RegPrecise 3

Biological process: Amino acid metabolism
Effector: Trp-tRNA
Regulator family: RF00230
Regulog: T-box(Trp) - Chloroflexia
Regulator type: RNA regulatory element
Size: 1 genes in 1 operons
Method: comparative genomics reconstruction; positions are relative to the first gene's start codon

Regulated operons:
- trpB. Element: ATAACCGACGTTGAT... at -327 (score 77.4). Genes: trpB (Cagg_2123): Tryptophan synthase beta chain like (EC 4.2.1.20).
